Defective ALG6 causes CDG-1c

Organism: Homo sapiens
Source: Reactome R-HSA-4724289

Parent pathway: Diseases associated with N-glycosylation of proteins

Dolichyl pyrophosphate Man9GlcNAc2 alpha-1,3-glucosyltransferase (ALG6) normally adds the first glucose moiety to the lipid-linked oligosaccharide precursor (LLO aka N-glycan precursor) which is required for subsequent N-glycosylation of proteins (Imbach et al. 1999). Defects in ALG6 can cause congenital disorder of glycosylation 1c (ALG6-CDG, CDG-1c; MIM:603147), a multisystem disorder characterised by under-glycosylated serum glycoproteins (Imbach et al. 1999, Imbach et al. 2000, Westphal et al. 2000, Sun et al. 2005). ALG6 deficiency is accompanied by an accumulation of the N-glycan precursor (GlcNAc)2 (Man)9 (PP-Dol)1 and is the second most common CDG disease subtype after PMM2-CDG (CDG-1a) (Imbach et al. 1999). CDG type 1 diseases result in a wide variety of clinical features, such as defects in the nervous system development, psychomotor retardation, dysmorphic features, hypotonia, coagulation disorders, and immunodeficiency.
References, PMID: 10924277, 10359825, 10914684, 16007612

Steps:

Step 1. Defective ALG6 does not add glucose to the N-glycan precursor
Dolichyl pyrophosphate Man9GlcNAc2 alpha-1,3-glucosyltransferase (ALG6) normally adds the first glucose moiety to the lipid-linked oligosaccharide precursor (LLO aka N-glycan precursor) which is required for subsequent N-glycosylation of proteins (Imbach et al. 1999). Defects in ALG6 can cause congenital disorder of glycosylation 1c (ALG6-CDG, CDG-1c; MIM:603147), a multisystem disorder characterised by under-glycosylated serum glycoproteins (Imbach et al. 1999, Imbach et al. 2000, Westphal et al. 2000, Sun et al. 2005). ALG6 deficiency is accompanied by an accumulation of the N-glycan precursor (GlcNAc)2 (Man)9 (PP-Dol)1 (Imbach et al. 1999). CDG type 1 diseases result in a wide variety of clinical features, such as defects in the nervous system development, psychomotor retardation, dysmorphic features, hypotonia, coagulation disorders, and immunodeficiency. Mutations that can cause ALG6-CDG are A333V and S478P. The A333V mutation is the most commom mutation seen in ALG6-CDG patients. These mutations result in altered activity of ALG6 but don't completely abolish its activity (Imbach et al. 1999, Imbach et al. 2000, Dercksen et al. 2013). A c.257+5G>A splice site mutation (not shown here) that causes exon 3 skipping leads to a nonfunctional protein (Imbach et al. 2000, Westphal et al. 2000). Two more mutations can cause the build up of the N-glycan precursor (GlcNAc)2 (Man)9 (PP-Dol)1; a three bp deletion (897-899delAAT) in exon 9 and an intronic
mutation (680+2T>G) in intron 7 (neither shown here). Transduction of patient fibroblasts with a lentivirus carrying wildtype hALG6 improved the biochemical phenotype of the cells, confirming that these two mutations are disease-causing (Sun et al. 2005).
Failed reaction: it does not take place, and no products form. Normal inputs: (GlcNAc)2 (Man)9 (PP-Dol)1 + DbGP
Compartment: lumenal side of endoplasmic reticulum membrane
Defective catalyst: ALG6 mutants [endoplasmic reticulum membrane], lacking its normal dolichyl-phosphate-glucose-glycolipid alpha-glucosyltransferase activity (EC 2.4.1)
Where:
  (GlcNAc)2 (Man)9 (PP-Dol)1 = alpha-Man-(1->2)-alpha-Man-(1->2)-alpha-Man-(1->3)-[alpha-Man-(1->2)-alpha-Man-(1->3)-[alpha-Man-(1->2)-alpha-Man-(1->6)]-alpha-Man-(1->6)]-beta-Man-(1->4)-beta-GlcNAc-(1->4)-alpha-GlcNAc(PP-Dol)
  DbGP = dolichyl beta-D-glucosyl phosphate(1-)
  ALG6 mutants = any of ALG6 A333V, ALG6 S478P
References, PMID: 10924277, 10914684, 10359825, 23430515, 16007612

Members (1): ALG6